Regulator: VPS18
Type: protein
Organism: Homo sapiens
Identifier: Q9P253
Protein name: Vacuolar protein sorting-associated protein 18 homolog

Targets:
VPS18 is a component of CORVET tethering complex (complex). PMID 23351085
VPS18 is a component of HOPS tethering complex (complex). PMID 23351085
VPS18 down-regulates the activity of GGA3 by monoubiquitination at Lys258. PMID 16996030
VPS18 destabilizes PLK2 by ubiquitination. PMID 16203730